Pathway: Secondary metabolite biosynthesis
Organism: Psilocybe cyanescens

Class: Secondary metabolite biosynthesis

Member: L-tryptophan decarboxylase, gene psiD, UniProt A0A286LEZ8, EC 4.1.1.105
  L-tryptophan + H(+) => tryptamine + CO2 [RHEA:30339] PMID:30283667
  Regulation: Has a self-inhibition mechanism through its N-terminal region, particularly the Trp-27 residue, thereby regulating its activity.
  Evidence for the pathway: experimental (PMID:30283667)
Member: Tryptamine 4-monooxygenase, gene psiH, UniProt A0A286LF02, EC 1.14.99.59
  tryptamine + AH2 + O2 => 4-hydroxytryptamine + A + H2O [RHEA:15865]
  Cofactors: heme
  Evidence for the pathway: curator inference (PMID:28763571)
Member: 4-hydroxytryptamine kinase, gene psiK, UniProt A0A286LEZ6, EC 2.7.1.-, 2.7.1.222
  4-hydroxytryptamine + ATP => norbaeocystin + ADP + H(+) [RHEA:55564]
  psilocin + ATP => psilocybin + ADP + H(+) [RHEA:73911] PMID:35583969
  4-hydroxy-N,N,N-trimethyltryptamine + ATP => aeruginascin + ADP + H(+) [RHEA:73907] PMID:35583969
  Cofactors: Mg(2+)
  Function: 4-hydroxytryptamine kinase; part of the gene cluster that mediates the biosynthesis of psilocybin, a psychotropic tryptamine-derived natural product (PubMed:28763571, PubMed:30283667). The first step in the pathway is the decarboxylation of L-tryptophan to tryptamine by the decarboxylase psiD. PsiD does not decarboxylate phenylalanine, tyrosine, or 5-hydroxy- L -tryptophan (5-HTP) (PubMed:30283667). 4-hydroxy-L-tryptophan is accepted as substrate by psiD as well. The cytochrome P450 monooxygenase psiH then converts tryptamine to 4-hydroxytryptamine. The kinase psiK catalyzes the 4-O-phosphorylation step by converting 4-hydroxytryptamine into norbaeocystin. The methyltransferase psiM then catalyzes iterative methyl transfer to the amino group of norbaeocystin to yield psilocybin via a monomethylated intermediate, baeocystin. 4-hydroxy-6-methyl-l-tryptophancan also be converted the decarboxylase PsiD, kinase PsiK, and methyltransferase PsiM into respectively 6-methyl-norbaeocystin, 6-methylbaeocystin, and 6-methylpsilocybin (By similarity). PsiK kinase can also turn psilocin into psilocybin (PubMed:35583969). This activity may represent a protective mechanism to rephosphorylate the unstable psilocin to the stable psilocybin in case of intracellular ester cleavage (PubMed:35583969). Moreover, psiK is able to O-phosphorylate the quaternary amine 4-hydroxy-N,N,N-trimethyltryptamine (4-OH-TMT) to yield aeruginascin, another bioactive compound found in Psilocybe species (PubMed:35583969).
  Evidence for the pathway: curator inference (PMID:28763571)
Member: Psilocybin synthase, gene psiM, UniProt A0A286LEZ7, EC 2.1.1.-, 2.1.1.345
  norbaeocystin + 2 S-adenosyl-L-methionine => psilocybin + 2 S-adenosyl-L-homocysteine + 2 H(+) [RHEA:55568]
  norbaeocystin + S-adenosyl-L-methionine => baeocystin + S-adenosyl-L-homocysteine + H(+) [RHEA:55572]
  baeocystin + S-adenosyl-L-methionine => psilocybin + S-adenosyl-L-homocysteine + H(+) [RHEA:55576]
  Evidence for the pathway: curator inference (PMID:28763571)
